Coenzyme A biosynthesis in Anaplasma marginale (strain Florida)

Class: Cofactor biosynthesis

Sub-pathway: CoA from (R)-pantothenate
Step 1 of 5: Type III pantothenate kinase, gene coaX (AMF_201), UniProt B9KHW8, EC 2.7.1.33
  (R)-pantothenate + ATP = (R)-4'-phosphopantothenate + ADP + H(+) [RHEA:16373]
  Cofactors: NH4(+), K(+)
  Location: Cytoplasm
  Evidence for the pathway: by sequence model
